A KEGG ortholog group

[Pathways]
  Cell adhesion molecules (map04514)
  Cadherin signaling (map04519)
  Adherens junction (map04520)
  Leukocyte transendothelial migration (map04670)
  Fluid shear stress and atherosclerosis (map05418)

[Functional classification]
  KEGG Orthology (KO) > Brite Hierarchies > Protein families: signaling and cellular processes > Cell adhesion molecules
  KEGG Orthology (KO) > Brite Hierarchies > Protein families: signaling and cellular processes > CD molecules
  Cell adhesion molecules > Cadherins > Major cadherins
  CD molecules > Proteins

Name of this ortholog: cadherin 5, type 2, VE-cadherin
KEGG ortholog K06533
Symbol: CDH5, CD144

[Genes in model organisms]
  Homo sapiens (human): CDH5
  Mus musculus (house mouse): Cdh5
  Rattus norvegicus (rat): Cdh5
  Danio rerio (zebrafish): cdh5

[References]
  Breviario F et al. Functional properties of human vascular endothelial cadherin (7B4/cadherin-5), an endothelium-specific cadherin. Arterioscler Thromb Vasc Biol 15:1229-39 (1995) PMID:7627717
  Brasch J et al. Structure and binding mechanism of vascular endothelial cadherin: a divergent classical cadherin. J Mol Biol 408:57-73 (2011) doi:10.1016/j.jmb.2011.01.031
